Possible Homo sapiens genes, matched automatically to the figure's text: FOXO1, SIRT1, E2F1, NOTCH1, SKP2, NCOA4, JAG1

Caption: SIRT1 ultimately accelerated the progression of cerebral infarction by inhibiting the E2F1/NOTCH-1/YAP signaling pathway and then inducing FOXO1/autophagy/NCOA4-inducedferroptosis
Paper: SIRT1 induces FOXO1/autophagy/NCOA4-induced ferroptosis and accelerates the progression of cerebral infarction by inhibiting the E2F1/NOTCH-1/YAP signaling pathway. Gang Wang, et al. Sci Rep. 2026;16(NA). PMC13133163, F5
Pathway figure: SIRT1 induces FOXO1/autophagy/NCOA4-induced ferroptosis and accelerates the progression of cerebral infarction by inhibiting the E2F1/NOTCH-1/YAP signaling pathway
